Regulon: EutR regulon
Organism: Rhodobacter sphaeroides 2.4.1
Source: RegPrecise 3
Regulator type: Transcription factor
Size: 2 genes in 2 operons
Method: comparative genomics reconstruction; positions are relative to the first gene's start codon
Biological process: Ectoine utilization
Regulator family: GntR/MocR
Regulator locus tag: RSP_0018
Regulog: EutR - Rhodobacterales

Regulated operons:
- yjjS. Sites: ATTGTATC-(1)-GTCACAAT at -98 (score 6.9); ATTGTATC-(0)-AACACAAA at -25 (score 6.2). Genes: yjjS (RSP_0019): Uncharacterized conserved small protein.
- eutR. Sites: TTTGTGTT-(0)-GATACAAT at -75 (score 6.2); ATTGTGAC-(1)-GATACAAT at -3 (score 6.9). Genes: eutR (RSP_0018): Ectoine utilization regulator, GntR/MocR family.
